mta2 (ZFIN:ZDB-GENE-030131-4803)
GO-CAM causal activity model. Organism: Danio rerio.

Annotated activities:
- mta2 acts causally upstream of or within fin regeneration [PMID 24779377]
- mta2 acts causally upstream of or within not primitive hemopoiesis [PMID 19864643]